Relations of Homo sapiens FITM2 in Comparative Toxicogenomics Database, through Pathway Commons
Gene-to-gene relations here were derived automatically, often by joining two papers through a shared chemical. They need not mean that one gene acts on the other.

FITM2 has its expression controlled by INS [PMID 28628672].
FITM2 is affected by 2,2',4,4'-Tetrabromodiphenyl ether [PMID 19095052]; 3-isobutyl-1-methyl-7H-xanthine [PMID 28628672]; 4,4'-sulfonyldiphenol [PMID 28628672]; N(alpha)-methyl-L-tryptophan [PMID 31054353]; acrylamide [PMID 32763439]; benzo[a]pyrene [PMID 26238291, 27901495]; bis(2-ethylhexyl) phthalate [PMID 31163220]; cannabidiol [PMID 33244087]; cisplatin [PMID 27392435]; cyclosporin A [PMID 20106945]; dexamethasone [PMID 28628672]; doxorubicin [PMID 29803840]; ethyl methanesulfonate [PMID 23649840]; formaldehyde [PMID 23649840]; hydrogen peroxide [PMID 18951874]; indometacin [PMID 28628672]; methyl methanesulfonate [PMID 23649840, 26011545]; nickel atom [PMID 24768652, 25583101]; paracetamol [PMID 22230336, 33387578]; sunitinib [PMID 31533062]; theophylline [PMID 18951874]; triclosan [PMID 30510588]; valproic acid [PMID 23179753].